Organism: Homo sapiens

Complexes listed under this subunit:
- GYPA x2, SLC4A1 x2, [this subunit], RHCE, RHAG x2 [PDB; PDB:8crt]

Subunit: GYPB